Organism: Homo sapiens

Regulation collected from pathway and interaction resources:
- AR (Androgen receptor) regulates transcription of [this gene product] [HTRIdb; PMID 20610535]
- FOXP3 (Forkhead box protein P3) regulates transcription of [this gene product] [HTRIdb; PMID 20554955]

Intercellular roles and location: intracellular

Target: ADHFE1
Identifier: Q8IWW8
Protein name: Hydroxyacid-oxoacid transhydrogenase, mitochondrial